Coumaric Acids
Homo sapiens, Comparative Toxicogenomics Database, MeSH D003373

Coumaric Acids results in increased expression of protein:
- BAD, BAX (PMID 25824411)

Coumaric Acids results in increased cleavage of protein:
- CASP3, CASP9 (PMID 25824411)

Coumaric Acids results in decreased expression of protein:
- BCL2 (PMID 25824411)

Interactions in context:
- 1L-6-hydroxymethyl-chiro-inositol 2(R)-2-O-methyl-3-O-octadecylcarbonate inhibits the reaction [INS protein results in decreased susceptibility to Coumaric Acids] (PMID 20015842)
- INS protein results in decreased susceptibility to Coumaric Acids (PMID 20015842)
- Wortmannin inhibits the reaction [INS protein results in decreased susceptibility to Coumaric Acids] (PMID 20015842)

Effects on cell and tissue processes:
- Coumaric Acids results in increased apoptotic process, in Lung, Cell Line, Tumor (PMID 25824411)
- Coumaric Acids results in decreased cell population proliferation, in Lung, Cell Line, Tumor (PMID 25824411)
- Coumaric Acids results in decreased cell population proliferation, in Lung (PMID 25824411)
